Signalling pathways that regulate osteoblastogenesis
The bone microenvironment: new insights into the role of stem cells and cell communication in bone regeneration. L. Dalle Carbonare, et al. Stem Cell Res Ther. 2025;16(NA). PMC11993959, F2

Signalling pathways that regulate osteoblastogenesis. Osteoblastogenesis is tightly controlled by numerous signaling pathways that regulate the activity of key osteogenic transcription factors, such as Runt-related transcription factor 2 (RUNX2), which are essential for bone regeneration and remodeling. Signaling pathways, including Hippo, Notch, Bone Morphogenetic Protein (BMP), Wnt, Hedgehog, and Fibroblast Growth Factors (FGFs), play a distinct role in regulating osteogenesis, by either promoting or inhibiting the expression of the gene coding for RUNX2. The canonical Wnt/β-catenin pathway is one of the most well-known pathways that positively regulates osteogenesis. Upon binding of Wnt ligands to their receptors (WNTr), β-catenin is stabilized, preventing its degradation. This stabilization allows β-catenin to accumulate in the nucleus, where it promotes the transcription of genes involved in osteoblast differentiation, including RUNX2. Identical outcomes occur when BMP or FGFs bind to their receptors (BMPr and FGFr, respectively), activating the transcription of the messenger RNA coding for RUNX2. Similarly, Hedgehog signaling, modulated by the Smoothened (Smo) and Patched1 (PTCH1) receptors, also supports RUNX2 activity. Hedgehog signaling is crucial not only for osteoblast differentiation but also for the regulation of bone development and tissue maintenance. It interacts with various cellular processes to ensure that osteoblast differentiation occurs properly during skeletal development. On the other hand, Notch signaling exerts a negative regulatory effect on osteogenesis. Upon ligand activation, the Notch receptor interacts with the transcription factor Hey1, which inhibits RUNX2 activity and thus affects both cell differentiation and bone remodeling. This impact of this pathway in bone biology underscores its importance in regulating the balance between osteoblast and osteoclast activity, ensuring proper bone turnover. Another pathway that influences osteoblast differentiation is the Hippo signaling pathway. This pathway regulates cell proliferation and survival. It can negatively impact osteolastogenesis by inhibiting the Yes-associated protein (YAP) and the transcriptional co-activator with PDZ-binding motif (TAZ). When the Hippo pathway is activated, the YAP/TAZ protein pair remains inactive in the cytoplasm, thus preventing osteoblast differentiation. In contrast, when the extracellular matrix (ECM) stiffness increases, integrins cluster and induce the formation of F-actin stress fibers, leading to the translocation of YAP/TAZ into the nucleus (represented as a green dashed line), where they activate the expression of genes associated with osteoblast differentiation, such as RUNX2. The mechanical properties of the ECM (particularly its stiffness) play a crucial role in regulating YAP/TAZ activity. In contrast with a stiff ECM, a softer ECM inhibits the activation of YAP/TAZ, thus preventing osteoblast differentiation. This mechanosensitive regulation highlights the importance of biomechanical forces in the fine-tuning of osteoblastogenesis, a critical step in bone remodeling and regeneration

Possible Homo sapiens genes, matched automatically to the figure's text: PTCH1, SMO, RUNX2
